L-valine biosynthesis in Nocardioides sp. (strain ATCC BAA-499 / JS614)

Class: Amino-acid biosynthesis

Sub-pathway: L-valine from pyruvate
Step 3 of 4: Dihydroxy-acid dehydratase, gene ilvD (Noca_3419), UniProt A1SM84, EC 4.2.1.9
  (2R)-2,3-dihydroxy-3-methylbutanoate => 3-methyl-2-oxobutanoate + H2O [RHEA:24809]
  (2R,3R)-2,3-dihydroxy-3-methylpentanoate => (S)-3-methyl-2-oxopentanoate + H2O [RHEA:27694]
  Cofactors: [2Fe-2S] cluster, Mg(2+)
  Function: Functions in the biosynthesis of branched-chain amino acids. Catalyzes the dehydration of (2R,3R)-2,3-dihydroxy-3-methylpentanoate (2,3-dihydroxy-3-methylvalerate) into 2-oxo-3-methylpentanoate (2-oxo-3-methylvalerate) and of (2R)-2,3-dihydroxy-3-methylbutanoate (2,3-dihydroxyisovalerate) into 2-oxo-3-methylbutanoate (2-oxoisovalerate), the penultimate precursor to L-isoleucine and L-valine, respectively.
  Evidence for the pathway: by sequence model
